Expression GWAS of PGIP1 Identifies STOP1-Dependent and STOP1-Independent Regulation of PGIP1 in Aluminum Stress Signaling in Arabidopsis
Expression GWAS of PGIP1 Identifies STOP1-Dependent and STOP1-Independent Regulation of PGIP1 in Aluminum Stress Signaling in Arabidopsis. Raj Kishan Agrahari, et al. Front Plant Sci. 2021;12:774687. PMC8719490, F8

Schematic illustration of proposed model illustrating that Al-induced, STOP1-independent NO-signaling pathway and Al-activated STOP1 signaling cascades regulate PGIP1 expression under Al stress. TRX SF, R-R MYB, and NAC027 were identified by eGWAS for PGIP1 expression levels under Al stress in the shoots of A. thaliana. The colors green and purple represent the previously known Al signaling pathways and newly discovered genes in this study, respectively.

Possible Homo sapiens genes, matched automatically to the figure's text: ALS3
